SEED subsystem: Glutamate dehydrogenases

Interconversions of 2-ketoglutarate and glutamate are a major link between carbon and nitrogen metabolism in all living organisms. These reactions are catalyzed by several enzymes:

- glutamate dehydrogenase [2-ketoglutarate + NAD(P)H + NH3 + H+ ←→ L-glutamate + H2O +NAD(P)+],
- glutamate synthase [2-ketoglutarate + L-glutamine + NAD(P)H ←→ 2x glutamate +NAD(P)H],
- and glutamate aminotransferases [2-ketoglutarate + amino acid ←→ glutamate + keto acid]

This subsystem encodes only L-glutamate dehydrogenases (GDH). In general, GDHs fall into three classes based on their coenzyme specificity and their physiological function. NAD-dependent GDH (EC 1.4.1.2) is mainly involved in 2-oxoglutarate production (glutamate catabolism) and NADP-dependent GDH (EC 1.4.1.4) - in glutamate production (ammonia assimilation) in microorganisms. The GluDH that has dual coenzyme NAD(P)H specificity (EC 1.4.1.3) have been documented in the mammalian tissues, as well as in several microbial species, e.g. in Bacteroides fragilis (Abrahams et al., 1998), Sulfolobus solfataricus (Consalvi et al., 1991), and others.

An attempt was made in this SS to disambiguate L-glutamate dehydrogenases in regards to their cofactor specificity. GDH enzymes have been isolated and characterized in detail in a number of different microbial species – such proteins are associated with the corresponding references (as DLITs) in SEED. These annotations, as well as GDH annotations in closely related genomes are “locked”.
From these reference sequences cofactor specificity (NAD+, NADPH, or both) was projected to GDH proteins in taxonomically related organisms. However, the results of this attempted projection should be taken very cautiously, since large differences in NAD//NADP preference are often determined by changes in merely a few amino acid residues (e.g., Kujo et al., 1999)

In cases when cofactor specificity could not be reliably predicted from protein sequence, both functional annotation are associated with a protein (separated with a semicolon [;]) -
“NAD-specific glutamate dehydrogenase (EC 1.4.1.2) ; NADP-specific glutamate dehydrogenase (EC 1.4.1.4)”

On the other hand, the enzymes that have been experimentally shown to have dual cofactor NAD(P)H specificity are annotated here as “NAD-specific glutamate dehydrogenase (EC 1.4.1.2) / NADP-specific glutamate dehydrogenase (EC 1.4.1.4)” with a slash [/] (this annotation has replaced EC 1.4.1.3 referring to dual specificity)

References:

1. Majority of relevant publications are NOT listed here, but associated with the corresponding PEGs

2. Bhuiya MW, Sakuraba H, Kujo C, Nunoura-Kominato N, Kawarabayasi Y, Kikuchi H, Ohshima. Glutamate dehydrogenase from the aerobic hyperthermophilic archaeon Aeropyrum pernix K1: enzymatic characterization, identification of the encoding gene, and phylogenetic implications. Extremophiles. 2000 Dec;4(6):333-41

3. Hashim S, Kwon DH, Abdelal A, Lu CD. The arginine regulatory protein mediates repression by arginine of the operons encoding glutamate synthase and anabolic glutamate dehydrogenase in Pseudomonas aeruginosa. J Bacteriol. 2004 Jun;186(12):3848-54

4. Kujo C., H. Sakuraba, N. Nunoura and T. Ohshima. The NAD-dependent glutamate dehydrogenase from the hyperthermophilic archaeon Pyrobaculum islandicum: cloning, sequencing, and expression of the enzyme gene. Biochimica et Biophysica Acta (BBA) - Protein Structure and Molecular Enzymology. Volume 1434, Issue 2, 12 October 1999, Pages 365-371

5. Lu CD, Abdelal AT. The gdhB gene of Pseudomonas aeruginosa encodes an arginine-inducible NAD(+)-dependent glutamate dehydrogenase which is subject to allosteric regulation. J Bacteriol. 2001 Jan;183(2):490-9